Drug: Candesartan (USAN/INN)
KEGG drug D00522

Properties:
Formula: C24H20N6O3
Exact mass: 440.1597
Mol weight: 440.45

Efficacy:
Antihypertensive, Angiotensin II receptor antagonist

Targets:
AGTR1

Pathways of the targets:
Neuroactive ligand-receptor interaction (hsa04080)
Adrenergic signaling in cardiomyocytes (hsa04261)
Vascular smooth muscle contraction (hsa04270)
Renin-angiotensin system (hsa04614)

Metabolism:
Enzyme: CYP2C9

Class:
Cardiovascular agent
DG01925  Renin-angiotensin system inhibitor
DG01495  Angiotensin II receptor antagonist
DG03231  Antihypertensive
DG01495  Angiotensin II receptor antagonist
Metabolizing enzyme substrate
DG01642  CYP2C9 substrate

Classification:
Anatomical Therapeutic Chemical (ATC) classification > C CARDIOVASCULAR SYSTEM > C09 AGENTS ACTING ON THE RENIN-ANGIOTENSIN SYSTEM > C09C ANGIOTENSIN II RECEPTOR BLOCKERS (ARBs), PLAIN > C09CA Angiotensin II receptor blockers (ARBs), plain > C09CA06 Candesartan
Drug groups > Cardiovascular agent > DG01925  Renin-angiotensin system inhibitor > DG01495  Angiotensin II receptor antagonist > DG00350  Candesartan
Drug groups > Cardiovascular agent > DG03231  Antihypertensive > DG01495  Angiotensin II receptor antagonist > DG00350  Candesartan
Drug groups > Metabolizing enzyme substrate > DG01642  CYP2C9 substrate > DG00350  Candesartan
Target-based classification of drugs > G Protein-coupled receptors > Rhodopsin family > Angiotensin > AGTR1
Drug metabolizing enzymes and transporters [br08309.html] > Drug metabolizing enzymes
Prodrugs [br08324.html]

Comment:
Same as: C07468
ATC code: C09CA06
Chemical structure group: DG00350
Product (DG00350): D00626<JP/US>

Cross-references:
CAS: 139481-59-7
PubChem: 7847588
ChEBI: 3347
LigandBox: D00522
J-GLOBAL: J540.291C
